RHEA:43076: erythrodiol + reduced [NADPH--hemoprotein reductase] + O2 = oleanolic aldehyde + oxidized [NADPH--hemoprotein reductase] + 2 H2O + H(+)

Participants:
- erythrodiol: CHEBI:67939; formula C30H50O2, charge 0; SMILES CC1(C)CC[C@]2(CO)CC[C@]3(C)C(=CC[C@@H]4[C@@]5(C)CC[C@H](O)C(C)(C)[C@@H]5CC[C@]43C)[C@@H]2C1
- reduced [NADPH--hemoprotein reductase]: GENERIC:11964; reactive part FMNH2 (CHEBI:57618)
- O2 [dioxygen]: CHEBI:15379; formula O2, charge 0; SMILES O=O
- oleanolic aldehyde: CHEBI:82827; formula C30H48O2, charge 0; SMILES CC1(C)CC[C@]2(C=O)CC[C@]3(C)C(=CC[C@@H]4[C@@]5(C)CC[C@H](O)C(C)(C)[C@@H]5CC[C@]43C)[C@@H]2C1
- oxidized [NADPH--hemoprotein reductase]: GENERIC:11965; reactive part FMN (CHEBI:58210)
- H(+) [hydron]: CHEBI:15378; formula H, charge 1; SMILES [H+]
- 2 x H2O [water]: CHEBI:15377; formula H2O, charge 0; SMILES O
Reaction SMILES (left to right): [H][C@]12CC=C3[C@]4([H])CC(C)(C)CC[C@]4(CO)CC[C@@]3(C)[C@]1(C)CC[C@@]1([H])C(C)(C)[C@@H](O)CC[C@]21C.CC1=C(C)C=C2C(=C1)NC1=C(NC(=O)NC1=O)N2C[C@H](O)[C@H](O)[C@H](O)COP(=O)([O-])[O-].O=O>>[H][C@]12CC=C3[C@]4([H])CC(C)(C)CC[C@]4(C=O)CC[C@@]3(C)[C@]1(C)CC[C@@]1([H])C(C)(C)[C@@H](O)CC[C@]21C.CC1=C(C)C=C2C(=C1)/N=C1/C(=O)[N-]C(=O)N=C1N2C[C@H](O)[C@H](O)[C@H](O)COP(=O)([O-])[O-].[H]O[H].[H]O[H].[H+]
Status: approved, chemically balanced.
Cross-references: MetaCyc RXN-13504; KEGG R10922
Comment: RHEA:43076 part of RHEA:43068

Enzymes curated in Swiss-Prot (1 proteins, 1 organisms):
- Maesa lanceolata (False assegai): CYP716A75, Cytochrome P450 716A75 (A0A0B4L1W8; physiological direction left-to-right; experimental; PMID:25578277)

Literature: PMID:22128119, PMID:24092881
